One subsystem of Recon3D, a genome-scale metabolic model of Homo sapiens, version 3.01: 28 reactions and 19 genes.

reaction | equation | compartment | EC | gene rule | PMID
GTP Cyclohydrolase I, Nuclear | H2O + GTP -> H+ + Formate + 7,8-Dihydroneopterin 3-Triphosphate | nucleus | 3.5.4.16 | GCH1 | 10727395
6-Pyruvoyltetrahydropterin Synthase, Nuclear | 7,8-Dihydroneopterin 3-Triphosphate -> Triphosphate + 6-Pyruvoyl-5,6,7,8-Tetrahydropterin | nucleus | 4.2.3.12 | PTS | 10727395
Sepiapterin Reductase, Nuclear | 2 H+ + 6-Pyruvoyl-5,6,7,8-Tetrahydropterin + 2 NADPH -> 2 NADP+ + 5,6,7,8-Tetrahydrobiopterin | nucleus | 1.1.1.153 | SPR | 10727395, 14729142
2-Amino-4-Hydroxy-6- (Erythro-1, 2, 3-Trihydroxypropyl) Dihydropteridine Triphosphate 7, 8-8, 9-Dihydrolase | H2O + 7,8-Dihydroneopterin 3-Triphosphate -> 2,5-Diamino-6-(5-Triphosphoryl-3,4-Trihydroxy-2-Oxopentyl)- Amino-4-Oxopyrimidine | nucleus | 3.5.4.16 | ECHS1 or EHHADH or HADHA | 10727395
Tetrahydrobiopterin-4A-Carbinolamine Dehydratase | 4A-Hydroxytetrahydrobiopterin -> H2O + 6,7-Dihydrobiopterin | cytosol | 4.2.1.96 | PCBD1 or PCBD1 | 10727395
6, 7-Dihydropteridine Reduction | 5-Methyltetrahydrofolate + 6,7-Dihydrobiopterin -> H+ + 5,6,7,8-Tetrahydrobiopterin + 5,10-Methylenetetrahydrofolate | cytosol | 3.5.2.3 | - | 3735413
L-Phenylalanine, Tetrahydrobiopterin:Oxygen Oxidoreductase (4-Hydroxylating) Phenylalanine, Tyrosine And Tryptophan Biosynthesis | Oxygen + 5,6,7,8-Tetrahydrobiopterin + L-Phenylalanine -> H2O + 6,7-Dihydrobiopterin + L-Tyrosine | cytosol | 1.14.16.1 | PAH | 3298976, 4074362
6, 7-Dihydropteridine Reductase | H+ + NADH + 6,7-Dihydrobiopterin -> NAD+ + 5,6,7,8-Tetrahydrobiopterin | cytosol | 1.5.1.34 | QDPR | 10727395
L-Tryptophan, Tetrahydrobiopterin:Oxygen Oxidoreductase (5-Hydroxylating) | Oxygen + 5,6,7,8-Tetrahydrobiopterin + L-Tryptophan -> H2O + 5-Hydroxy-L-Tryptophan + 6,7-Dihydrobiopterin | cytosol | 1.14.16.4 | TPH1 or TPH2 | -
NADPH:6, 7-Dihydropteridine Oxidoreductase Ec:1.5.1.34 | H+ + NADPH + 6,7-Dihydrobiopterin -> NADP+ + 5,6,7,8-Tetrahydrobiopterin | cytosol | 1.5.1.34 | QDPR | 7317032
GTP 7, 8-8, 9-Dihydrolase | H2O + GTP -> Formamidopyrimidine Nucleoside Triphosphate | cytosol | 3.5.4.16 | GCH1 | 10727395
GTP 7, 8-8, 9-Dihydrolase | H2O + GTP -> Formamidopyrimidine Nucleoside Triphosphate | nucleus | 3.5.4.16 | GCH1 | 10727395
Formamidopyrimidine Nucleoside Triphosphate 7, 8-8, 9-Dihydrolase | H2O + Formamidopyrimidine Nucleoside Triphosphate -> H+ + Formate + 2,5-Diaminopyrimidine Nucleoside Triphosphate | nucleus | 3.5.4.16 | ECHS1 or EHHADH or HADHA | 10727395
GTP 7, 8-8, 9-Dihydrolase | 2,5-Diaminopyrimidine Nucleoside Triphosphate -> 2,5-Diamino-6-(5-Triphosphoryl-3,4-Trihydroxy-2-Oxopentyl)- Amino-4-Oxopyrimidine | nucleus | 3.5.4.16 | EHHADH or HADH or HADHA or HSD17B10 or HSD17B4 | 10727395
GTP 7, 8-8, 9-Dihydrolase | 2,5-Diaminopyrimidine Nucleoside Triphosphate -> 2,5-Diamino-6-(5-Triphosphoryl-3,4-Trihydroxy-2-Oxopentyl)- Amino-4-Oxopyrimidine | cytosol | 3.5.4.16 | GCH1 | 10727395
4A-Hydroxytetrahydrobiopterin Dehydratase | 4A-Hydroxytetrahydrobiopterin <-> H2O + Quinonoid Dihydrobiopterin | cytosol | 4.2.1.96 | - | 10727395, 1355046, 1988938
RE2660 | O2-4A-Cyclic-Tetrahydrobiopterin <-> Quinonoid Dihydrobiopterin | cytosol | 3.2.1.31 | - | 9647871
4A-Hydroxytetrahydrobiopterin Dehydratase | 4A-Hydroxytetrahydrobiopterin <-> H2O + Quinonoid Dihydrobiopterin | nucleus | 4.2.1.96 | PCBD1 or PCBD2 | 10727395, 1355046, 1988938
4A-Hydroxytetrahydrobiopterin Dehydratase | O2-4A-Cyclic-Tetrahydrobiopterin <-> Quinonoid Dihydrobiopterin | nucleus | 4.2.1.96 | PCBD1 or PCBD2 | 8921004
4A-Hydroxytetrahydrobiopterin Dehydratase | 4A-Hydroxytetrahydrobiopterin <-> H2O + O2-4A-Cyclic-Tetrahydrobiopterin | cytosol | 4.2.1.96 | - | 10727395, 8921004
4A-Hydroxytetrahydrobiopterin Dehydratase | 4A-Hydroxytetrahydrobiopterin <-> H2O + O2-4A-Cyclic-Tetrahydrobiopterin | nucleus | 4.2.1.96 | PCBD1 or PCBD2 | 10727395, 8921004
GTP Cyclohydrolase I | H2O + GTP -> H+ + Formate + 7,8-Dihydroneopterin 3-Triphosphate | cytosol | 3.5.4.16 | GCH1 | 10727395
6-Pyruvoyltetrahydropterin Synthase | 7,8-Dihydroneopterin 3-Triphosphate -> Triphosphate + 6-Pyruvoyl-5,6,7,8-Tetrahydropterin | cytosol | 4.2.3.12 | PTS | 10727395
Sepiapterin Reductase | 2 H+ + 2 NADPH + 6-Pyruvoyl-5,6,7,8-Tetrahydropterin -> 2 NADP+ + 5,6,7,8-Tetrahydrobiopterin | cytosol | 1.1.1.153 | SPR | 10727395
6-Lactoyl-5, 6, 7, 8-Tetrahydropterin:NADP+ 2-Oxidoreductase | H+ + NADPH + 6-Pyruvoyl-5,6,7,8-Tetrahydropterin -> NADP+ + 6-Lactoyl-5,6,7,8-Tetrahydropterin | cytosol | 1.1.1.220 | SPR | 1883349, 2511841
Tetrahydrobiopterin:NADP+ Oxidoreductase | H+ + NADPH + 6-Lactoyl-5,6,7,8-Tetrahydropterin -> NADP+ + 5,6,7,8-Tetrahydrobiopterin | cytosol | 1.1.1.153 | SPR | 1883349
2-Amino-4-Hydroxy-6- (Erythro-1, 2, 3-Trihydroxypropyl) Dihydropteridine Triphosphate 7, 8-8, 9-Dihydrolase | H2O + 7,8-Dihydroneopterin 3-Triphosphate -> 2,5-Diamino-6-(5-Triphosphoryl-3,4-Trihydroxy-2-Oxopentyl)- Amino-4-Oxopyrimidine | cytosol | 3.5.4.16 | GCH1 | 10727395
2-Amino-4-Hydroxy-6- (Erythro-1, 2, 3-Trihydroxypropyl) Dihydropteridine Triphosphate Phosphohydrolase (Alkaline Optimum) | 3 H2O + 7,8-Dihydroneopterin 3-Triphosphate -> 2 H+ + 3 Orthophosphate + Dihydroneopterin | cytosol | 3.1.3.1 | ALPL or ALPP or ALPG or ALPI | 1730777

Subsystem: Tetrahydrobiopterin metabolism